(+-)-cis-1-acetyl-4-(p-((2-(2,4-dichlorophenyl)-2-(imidazol-1- ylmethyl)-1,3-dioxolan-4-yl)methoxy)phenyl)piperazine (cpd24486) in ModelSEED biochemistry

formula C26H29Cl2N4O4, charge 1, mass 530.0; SMILES CC(=O)N1CCN(c2ccc(OC[C@@H]3CO[C@@](Cn4cc[nH+]c4)(c4ccc(Cl)cc4Cl)O3)cc2)CC1; InChIKey XMAYWYJOQHXEEK-ZEQKJWHPSA-O

Synonyms: (2S,4R)-1-acetyl-4-(4-{[2-(2,4-dichlorophenyl)-2-(1H-imidazol-1-ylmethyl)-1,3-dioxolan-4-yl]methoxy}phenyl)piperazine; (2S,4R)-ketoconazole; 1-ACETYL-4-(4-{[(2S,4R)-2-(2,4-DICHLOROPHENYL)-2-(1H-IMIDAZOL-1-YLMETHYL)-1,3-DIOXOLAN-4-YL]METHOXY}PHENYL)PIPERAZINE; 1-acetyl-4-(4-{[(2S,4R)-2-(2,4-dichlorophenyl)-2-(1H-imidazol-1-ylmethyl)-1,3-dioxolan-4-yl]methoxy}phenyl)piperazine; fungarest; fungoral; ketoconazol; ketoconazole

MetaCyc CPD-4503; ChEBI 47518

Formed in:
- H2O [inside] + ATP [inside] + (+-)-cis-1-acetyl-4-(p-((2-(2,4-dichlorophenyl)-2-(imidazol-1- ylmethyl)-1,3-dioxolan-4-yl)methoxy)phenyl)piperazine [inside] => ADP [inside] + Phosphate [inside] + H+ [inside] + (+-)-cis-1-acetyl-4-(p-((2-(2,4-dichlorophenyl)-2-(imidazol-1- ylmethyl)-1,3-dioxolan-4-yl)methoxy)phenyl)piperazine [outside] (rxn55154)